Ortholog: arginine/ornithine transport system permease protein
KEGG ortholog K10024
Symbol: aotQ

## Pathways
- ABC transporters (map02010)

## Functional classification
- KEGG Orthology (KO) > Brite Hierarchies > Protein families: signaling and cellular processes > Transporters
- Transporters > ABC transporters, prokaryotic type > Phosphate and amino acid transporters > Arginine/ornithine transporter

## Genes in model organisms
- Pseudomonas aeruginosa PAO1: aotQ

## Cross-references
- COG: COG4215
- TC: 3.A.1.3.11

## References
- Nishijyo T et al. Molecular characterization and regulation of an operon encoding a system for transport of arginine and ornithine and the ArgR regulatory protein in Pseudomonas aeruginosa. J Bacteriol 180:5559-66 (1998) PMID:9791103
- Walshaw DL et al. Distribution of a sub-class of bacterial ABC polar amino acid transporter and identification of an N-terminal region involved in solute specificity. FEBS Lett 414:397-401 (1997) PMID:9315727
- Lu CD et al. Transcriptome analysis of the ArgR regulon in Pseudomonas aeruginosa. J Bacteriol 186:3855-61 (2004) doi:10.1128/JB.186.12.3855-3861.2004
